One subsystem of Kulyashov2020 - Genome-Scale Metabolic Model for Geobacillus icigianus (BioModels BIOMD0000001091), a genome-scale metabolic model of Geobacillus icigianus: 1 reaction and 1 gene.
The model assigns no subsystems; reactions are grouped by the KEGG pathway of their KEGG reaction, so a group may be only a fragment of its pathway.

1. UDP-apiose:apigenin 7-O-beta-D-glucoside 2''-O-beta-D-apiofuranosyltransferase, EC 2.4.2.25
   UDP-apiose + Cosmetin ⇌ Apiin + UDP  (cytosol)
   Genes: EP10_01760
   Rhea 19156, 19154; KEGG R04526; MetaNetX MNXR140050, MNXR139285

Subsystem: Flavone and flavonol biosynthesis